Ca7 (MGI:MGI:103100)
Organism: Mus musculus
Type: Gene Ontology causal activity model

Annotated activities:
- Ca7 has carbonate dehydratase activity; occurs in pyramidal neuron [PMID 23881097]
- Ca7 acts causally upstream of or within positive regulation of synaptic transmission, GABAergic (occurs in pyramidal neuron) [PMID 23881097]
- Ca7 acts causally upstream of or within regulation of chloride transport (occurs in neuron) [PMID 23881097]
- Ca7 acts causally upstream of or within intracellular pH reduction (occurs in pyramidal neuron) [PMID 23881097]
Other statements:
- Ca7 (located in cytosol (part of neuron)) [PMID 23881097]